Pathway figure: Impact of physical activity on bone health
Paper: How Physical Activity across the Lifespan Can Reduce the Impact of Bone Ageing: A Literature Review. Maria Felicia Faienza, et al. Int J Environ Res Public Health. 2020 Mar;17(6):1862. PMC7143872, F1
Candidate Homo sapiens genes, from OCR of the figure and alias matching: RUNX2, SOST, IL1B

Caption: The impact of physical activity on bone health. Physical activity positively affects bone metabolism via different mechanisms: 1. activation of an inflammatory cascade involving cells of the innate and adaptive immunity and mediators of inflammation; 2. triggering an immunological response due to the increase of IL-6 by skeletal muscle; 3. stimulation of the Wnt signaling pathway.
